# Protein-cysteine
KEGG compound C20119
Also called: Protein C-terminal CAAX

## Properties
- Formula: C11H15N5O6SR4(C2H2NOR)n

## Reactions
- trans,trans-Farnesyl diphosphate + Protein-cysteine <=> S-Farnesyl protein + Diphosphate (R09844, EC 2.5.1.58)

## Comment
- Generic compound in reaction hierarchy
- Proteins having C-terminal sequence Cys-aliphatic-aliphatic-X

## Cross-references
- PubChem: 135626579
